DTD1
Type: protein
Organism: Homo sapiens
Identifier: Q8TEA8
Protein name: D-aminoacyl-tRNA deacylase 1

Curated causal relations that act on it:
1. CDC7 (Cell division cycle 7-related protein kinase) up-regulates the activity of DTD1 by phosphorylation at Thr187 (ESSKERNtPRKEDRS), Ser194 (TPRKEDRsASSGAEG), Ser182 (AKGPSESsKERNTPR), Ser181 (RAKGPSEsSKERNTP), Ser205 (GAEGDVSsEREP), Ser179 (KTRAKGPsESSKERN), Ser197 (KEDRSASsGAEGDVS), Ser196 (RKEDRSAsSGAEGDV), Ser204 (SGAEGDVsSEREP).
  Evidence (PMID 25258324; in vitro; done): Here we show that DUE-B is de-phosphorylated in M phase and phosphorylated in G1/S phase. Phosphorylated DUE-B forms homodimers, whereas de-phosphorylated DUE-B interacts with the Mcm2–7 complex and aminoacyl-tRNA synthetases. We find that CKII can prime DUE-B for Cdc7 phosphorylation. Confirming the importance of DUE-B phosphorylation in replication initiation, a C-terminal Ser/Thr to Ala mutant blocks Cdc45 and RPA loading on sperm chromatin and inhibits DNA replication. DUE-B C-terminal phosphorylation sites (serine 179, 181, 182, 194, 196, 197, 204, 205, and threonine 187) were mutated to unphosphorylatable alanine (DUE-B(S/T)-A) or phosphomimic aspartic acid (DUE-B(S/T)-D).
2. CSNK2A1 (Casein kinase II subunit alpha) up-regulates the activity of DTD1 by phosphorylation at Thr187 (ESSKERNtPRKEDRS), Ser196 (RKEDRSAsSGAEGDV), Ser182 (AKGPSESsKERNTPR), Ser204 (SGAEGDVsSEREP), Ser194 (TPRKEDRsASSGAEG), Ser205 (GAEGDVSsEREP), Ser181 (RAKGPSEsSKERNTP), Ser197 (KEDRSASsGAEGDVS), Ser179 (KTRAKGPsESSKERN).
  Evidence (PMID 25258324; in vitro; done): Here we show that DUE-B is de-phosphorylated in M phase and phosphorylated in G1/S phase. Phosphorylated DUE-B forms homodimers, whereas de-phosphorylated DUE-B interacts with the Mcm2–7 complex and aminoacyl-tRNA synthetases. We find that CKII can prime DUE-B for Cdc7 phosphorylation. Confirming the importance of DUE-B phosphorylation in replication initiation, a C-terminal Ser/Thr to Ala mutant blocks Cdc45 and RPA loading on sperm chromatin and inhibits DNA replication. DUE-B C-terminal phosphorylation sites (serine 179, 181, 182, 194, 196, 197, 204, 205, and threonine 187) were mutated to unphosphorylatable alanine (DUE-B(S/T)-A) or phosphomimic aspartic acid (DUE-B(S/T)-D).